HCK
Human herpesvirus 8, Phospho.ELM

Substrates and sites (1):
- Q91GT2: Y480 QAATQPTDDLYEEVLFPRN; PMID 12915550
